Hpgds (MGI:MGI:1859384)
Organism: Mus musculus
Type: Gene Ontology causal activity model

Annotated activities:
- Hpgds has glutathione transferase activity [PMID 11672424]
- Hpgds acts causally upstream of or within prostaglandin metabolic process [PMID 10824118]
- Hpgds acts causally upstream of or within negative regulation of male germ cell proliferation [PMID 25142465]
- Hpgds has prostaglandin-D synthase activity [PMID 10824118]